# dosulepin
Type: synthetic organic, approved drug

Targets:
H1 receptor [HRH1] (antagonist; pKi 8.4; human; PMID 10379421)
M1 receptor [CHRM1] (antagonist; pKi 7.7; human; PMID 8100134)
M2 receptor [CHRM2] (antagonist; pKi 7.0; human; PMID 8100134)
M3 receptor [CHRM3] (antagonist; pKi 7.4; human; PMID 8100134)
M4 receptor [CHRM4] (antagonist; pKi 7.2; human; PMID 8100134)
M5 receptor [CHRM5] (antagonist; pKi 7.0; human; PMID 8100134)
NET [SLC6A2] (inhibitor, inhibition, non-selective; pKi 7.3; human; PMID 9537821)
SERT [SLC6A4] (inhibitor, inhibition, non-selective; pKi 8.1; human; PMID 9537821)